MNXR192826: reaction in the MetaNetX namespace

Reaction: diphosphate (MNXM11) + a [DNA]-3'-(5'-diphosphoadenosine) (MNXM164436) = a 3' phosphooligo-deoxyribonucleotide (MNXM162915) + H(+) (MNXM1) + ATP (MNXM3)
Mass and charge balanced.
Compounds:
- diphosphate (MNXM11; chebi:33019), HO7P2, charge -3, SMILES [H]OP(=O)([O-])OP(=O)([O-])[O-]
- a [DNA]-3'-(5'-diphosphoadenosine) (MNXM164436; metacycM:DNA-with-3-prime-pp-5-prime-A-cap), C15H19N5O15P3*2, charge -3, SMILES [*]OP(=O)([O-])OC[C@H]1O[C@@H]([*])C[C@@H]1OP(=O)([O-])OP(=O)([O-])OC[C@H]1O[C@@H](N2C=NC3=C(N)N=CN=C32)[C@H](O)[C@@H]1O
- a 3' phosphooligo-deoxyribonucleotide (MNXM162915; metacycM:3-phosphooligo-deoxyribonucleotides), C5H7O9P2*2, charge -3, SMILES [*]OP(=O)([O-])OC[C@H]1O[C@@H]([*])C[C@@H]1OP(=O)([O-])[O-]
- H(+) (MNXM1; mnx:PROTON), H, charge 1, SMILES [H+]
- ATP (MNXM3; chebi:30616), C10H12N5O13P3, charge -4, SMILES NC1=NC=NC2=C1N=CN2[C@@H]1O[C@H](COP(=O)([O-])OP(=O)([O-])OP(=O)([O-])[O-])[C@@H](O)[C@H]1O
EC numbers: 6.5.1.M2

The same reaction in each source database:
- MetaCyc RXN-17938: ATP + a [DNA]-nucleotide-3'-phosphate + H+ => a [DNA]-3'-(5'-diphosphoadenosine) + diphosphate
